DFFA: pathway-derived functional interactions
Reactome functional interaction network. Organism: Homo sapiens.

DFFA is acted on by [activation, catalysis] CASP3.
DFFA is functionally linked, without direction, to [same complex, shared input] DFFB, KPNA1, KPNB1.